MNXR147203: N-Acyl-L-amino-acid amidohydrolase

Reaction: an L-alpha-amino acid (MNXM381) + Carboxylic acid (MNXM739620) = an N-acyl-L-amino acid (MNXM5839) + H2O (WATER)
Not balanced or not checked.
Compounds:
- an L-alpha-amino acid (MNXM381; chebi:59869), C2H4NO2*, charge 0, SMILES [*][C@H]([NH3+])C(=O)[O-]
- Carboxylic acid (MNXM739620; seedM:cpd00049), CHO2*, charge 0, SMILES [*]C(=O)O[H]
- an N-acyl-L-amino acid (MNXM5839; chebi:59874), C3H2NO3*2, charge -1, SMILES [*]C(=O)N[C@@H]([*])C(=O)[O-]
- H2O (WATER; mnx:WATER), H2O, charge 0, SMILES [H]O[H]
EC numbers: 3.5.1.14 (N-acyl-aliphatic-L-amino acid amidohydrolase)

The same reaction in each source database:
- ModelSEED rxn05953 (N-Acyl-L-amino-acid amidohydrolase; R01263): H2O + N-Acyl-L-amino acid = Carboxylic acid + L-Amino acid
